# (Gal)3 (GlcNAc)5 (Man)3 (Neu5Ac)1
KEGG glycan G03982

## Properties
  Mass: 2298.1
  Composition: (Gal)3 (GlcNAc)5 (Man)3 (Neu5Ac)1

## Cross-references
  CCSD
  GlyTouCan: G02251YG
  JCGGDB: JCGG-STR010610
